Reactions and enzymes of one metabolic pathway
- 3-hydroxy-9,10-secoandrosta-1,3,5(10)-triene-9,17-dione monooxygenase (EC 1.14.14.12): 3-hydroxy-9,10-secoandrosta-1,3,5(10)-triene-9,17-dione + FMNH2 + O2 = 3,4-dihydroxy-9,10-secoandrosta-1,3,5(10)-triene-9,17-dione + FMN + H2O
   note: natural substrates
   ids: MetaCyc RXN-12717; BRENDA BR49866
- 3-ketosteroid 9alpha-monooxygenase (EC 1.14.15.30): androsta-1,4-diene-3,17-dione + 2 reduced ferredoxin [iron-sulfur] cluster + 2 H+ + O2 = 9alpha-hydroxyandrosta-1,4-diene-3,17-dione + 2 oxidized ferredoxin [iron-sulfur] cluster + H2O
   note: natural substrates, generic, protein
   ids: MetaCyc RXN-12691; BRENDA BR49974
- 4,5:9,10-diseco-3-hydroxy-5,9,17-trioxoandrosta-1(10),2-diene-4-oate hydrolase (EC 3.7.1.17): (1E,2Z)-3-hydroxy-5,9,17-trioxo-4,5:9,10-disecoandrosta-1(10),2-dien-4-oate + H2O = 3-[(3aS,4S,7aS)-7a-methyl-1,5-dioxo-octahydro-1H-inden-4-yl]propanoate + (2Z,4Z)-2-hydroxyhexa-2,4-dienoate
   note: natural substrates
   ids: MetaCyc RXN-12718; BRENDA BR49990
- 3-oxosteroid 1-dehydrogenase (EC 1.3.99.4): 4-androstene-3,17-dione + acceptor = 1,4-androstene-3,17-dione + reduced acceptor
   note: natural substrates, generic
   ids: MetaCyc RXN-12714; BRENDA BS258852
- 3beta-hydroxy-DELTA5-steroid dehydrogenase (EC 1.1.1.145) [Homo sapiens HSD3B1, HSD3B2; Mus musculus Hsd3b1, Hsd3b2, Hsd3b3, Hsd3b6]: 3-[(3aS,4S,5R,7aS)-5-hydroxy-7a-methyl-1-oxo-octahydro-1H-inden-4-yl]propanoyl-CoA + NADP+ = 3-[(3aS,4S,7aS)-7a-methyl-1,5-dioxo-octahydro-1H-inden-4-yl]propanoyl-CoA + NADPH + H+
   note: natural substrates
   ids: MetaCyc RXN-12747
-  (EC 1.3.99): 3-[(3aS,4S,5R,7aS)-5-hydroxy-7a-methyl-1-oxo-octahydro-1H-inden-4-yl]propanoyl-CoA + oxidized electron carrier = (2E)-3-[(3aS,4S,5R,7aS)-5-hydroxy-7a-methyl-1-oxo-octahydro-1H-inden-4-yl]prop-2-enoyl-CoA + reduced two electron carrier
   note: natural substrates, generic
   ids: MetaCyc RXN-12748
-  (EC 4.2.1): 3-[(3aS,4S,5R,7aS)-5-hydroxy-7a-methyl-1-oxo-octahydro-1H-inden-4-yl]-3-hydroxypropanoyl-CoA = (2E)-3-[(3aS,4S,5R,7aS)-5-hydroxy-7a-methyl-1-oxo-octahydro-1H-inden-4-yl]prop-2-enoyl-CoA + H2O
   note: natural substrates
   ids: MetaCyc RXN-12749
- 3-hydroxyacyl-CoA dehydrogenase (EC 1.1.1.35) [Homo sapiens EHHADH, HSD17B10, HADH; Mus musculus Ehhadh, Hsd17b10, Hadh; Escherichia coli K-12 fadB, fadJ; Arabidopsis thaliana AIM1, MFP2; Bacillus subtilis subsp. subtilis str. 168 fadN]: 3-[(3aS,4S,5R,7aS)-5-hydroxy-7a-methyl-1-oxo-octahydro-1H-inden-4-yl]-3-hydroxypropanoyl-CoA + NAD+ = 3-[(3aS,4S,5R,7aS)-5-hydroxy-7a-methyl-1-oxo-octahydro-1H-inden-4-yl]-3-oxopropanoyl-CoA + NADH + H+
   note: natural substrates
   ids: MetaCyc RXN-12750
- acetyl-CoA C-acyltransferase (EC 2.3.1.16) [Homo sapiens HADHB, SCP2, ACAA1, ACAA2; Mus musculus Hadhb, Scp2, Acaa1a, Acaa1b, Acaa2; Saccharomyces cerevisiae S288C POT1; Escherichia coli K-12 fadA, fadI; Arabidopsis thaliana KAT1, PED1, KAT5; Bacillus subtilis subsp. subtilis str. 168 fadA]: (3aS,4S,5R,7aS)-5-hydroxy-7a-methyl-1-oxo-octahydro-1H-indene-4-carboxyl-CoA + acetyl-CoA = 3-[(3aS,4S,5R,7aS)-5-hydroxy-7a-methyl-1-oxo-octahydro-1H-inden-4-yl]-3-oxopropanoyl-CoA + coenzyme A
   note: natural substrates
   ids: MetaCyc RXN-12751
-  (EC 1.3.1): (3aS,4S,5R,7aS)-5-hydroxy-7a-methyl-1-oxo-octahydro-1H-indene-4-carboxyl-CoA + NAD+ = (5R,7aS)-5-hydroxy-7a-methyl-1-oxo-3,5,6,7-tetrahydro-2H-indene-4-carboxyl-CoA + NADH + H+
   note: natural substrates
   ids: MetaCyc RXN-19796
- acetyl-CoA C-acyltransferase (EC 2.3.1.16) [Homo sapiens HADHB, SCP2, ACAA1, ACAA2; Mus musculus Hadhb, Scp2, Acaa1a, Acaa1b, Acaa2; Saccharomyces cerevisiae S288C POT1; Escherichia coli K-12 fadA, fadI; Arabidopsis thaliana KAT1, PED1, KAT5; Bacillus subtilis subsp. subtilis str. 168 fadA]: 7-carboxy-4-methyl-5-oxoheptanoyl-CoA + acetyl-CoA = 9-carboxy-6-methyl-3,7-dioxononanoyl-CoA + coenzyme A
   note: natural substrates
   ids: MetaCyc RXN-19800
- acetyl-CoA C-acyltransferase (EC 2.3.1.16) [Homo sapiens HADHB, SCP2, ACAA1, ACAA2; Mus musculus Hadhb, Scp2, Acaa1a, Acaa1b, Acaa2; Saccharomyces cerevisiae S288C POT1; Escherichia coli K-12 fadA, fadI; Arabidopsis thaliana KAT1, PED1, KAT5; Bacillus subtilis subsp. subtilis str. 168 fadA]: 5-carboxy-2-methyl-3-oxopentanoyl-CoA + acetyl-CoA = 7-carboxy-4-methyl-3,5-dioxoheptanoyl-CoA + coenzyme A
   note: natural substrates
   ids: MetaCyc RXN-19804
-  (EC 1.3.8): 7-carboxy-4-methyl-5-oxoheptanoyl-CoA + oxidized electron-transfer flavoprotein + H+ = (2E)-7-carboxy-4-methyl-5-oxohept-2-enoyl-CoA + reduced electron-transfer flavoprotein
   note: natural substrates, generic, protein
   ids: MetaCyc RXN-19801
- enoyl-CoA hydratase 2 (EC 4.2.1.119) [Homo sapiens HSD17B4; Mus musculus Hsd17b4; Saccharomyces cerevisiae S288C FOX2; Arabidopsis thaliana ECH2]: (3R)-7-carboxy-3-hydroxy-4-methyl-5-oxoheptanoyl-CoA = (2E)-7-carboxy-4-methyl-5-oxohept-2-enoyl-CoA + H2O
   note: natural substrates
   ids: MetaCyc RXN-19802
- 3-hydroxyacyl-CoA dehydrogenase (EC 1.1.1.35) [Homo sapiens EHHADH, HSD17B10, HADH; Mus musculus Ehhadh, Hsd17b10, Hadh; Escherichia coli K-12 fadB, fadJ; Arabidopsis thaliana AIM1, MFP2; Bacillus subtilis subsp. subtilis str. 168 fadN]: (3R)-7-carboxy-3-hydroxy-4-methyl-5-oxoheptanoyl-CoA + NAD+ = 7-carboxy-4-methyl-3,5-dioxoheptanoyl-CoA + NADH + H+
   note: natural substrates
   ids: MetaCyc RXN-19803
-  (EC 2.3.1): succinyl-CoA + propanoyl-CoA = 5-carboxy-2-methyl-3-oxopentanoyl-CoA + coenzyme A
   note: natural substrates
   ids: MetaCyc RXN-19805
- 3,4-dihydroxy-9,10-secoandrosta-1,3,5(10)-triene-9,17-dione 4,5-dioxygenase (EC 1.13.11.25): 3,4-dihydroxy-9,10-secoandrosta-1,3,5(10)-triene-9,17-dione + O2 = 3-hydroxy-5,9,17-trioxo-4,5:9,10-disecoandrosta-1(10),2-dien-4-oate
   note: natural substrates
   ids: KEGG R04597; MetaCyc 1.13.11.25-RXN; SABIO-RK 4266; BRENDA BR40480
-  (EC SPONTANEOUS); spontaneous reaction (EC 0.0.0.0): 9alpha-hydroxyandrosta-1,4-diene-3,17-dione = 3-hydroxy-9,10-secoandrosta-1,3,5(10)-triene-9,17-dione
   note: natural substrates
   ids: MetaCyc RXN-12715; BRENDA BR52868
- 3-[(3aS,4S,7aS)-7a-methyl-1,5-dioxo-octahydro-1H-inden-4-yl]propanoate-CoA ligase (EC 6.2.1.41): ATP + 3-[(3aS,4S,7aS)-7a-methyl-1,5-dioxo-octahydro-1H-inden-4-yl]propanoate + CoA = AMP + diphosphate + 3-[(3aS,4S,7aS)-7a-methyl-1,5-dioxo-octahydro-1H-inden-4-yl]propanoyl-CoA
   note: natural substrates
   ids: MetaCyc RXN-12746; BRENDA BR51067
- 2-hydroxyhexa-2,4-dienoate hydratase (EC 4.2.1.132): (2Z,4Z)-2-hydroxyhexa-2,4-dienoate + H2O = (S)-4-hydroxy-2-oxohexanoate
   note: natural substrates
   ids: MetaCyc RXN-12734
-  (EC 1.1.1): (5R,7aS)-5-hydroxy-7a-methyl-1-oxo-3,5,6,7-tetrahydro-2H-indene-4-carboxyl-CoA + NAD+ = (5R,7aS)-7a-methyl-1,5-dioxo-3,5,6,7-tetrahydro-2H-indene-4-carboxyl-CoA + NADH + H+
   note: natural substrates
   ids: MetaCyc RXN-19797
- 4-hydroxy-2-oxohexanoate aldolase (EC 4.1.3.43): (S)-4-hydroxy-2-oxohexanoate = propanal + pyruvate
   note: natural substrates
   ids: MetaCyc RXN-12735; BRENDA BR50714
-  (EC 4.1.99): (5R,7aS)-7a-methyl-1,5-dioxo-3,5,6,7-tetrahydro-2H-indene-4-carboxyl-CoA + H2O = (3R)-2-(2-carboxyethyl)-3-methyl-6-oxocyclohex-1-ene-1-carboxyl-CoA + H+
   note: natural substrates
   ids: MetaCyc RXN-19798
- acetaldehyde dehydrogenase (acetylating) (EC 1.2.1.10) [Escherichia coli K-12 mhpF, adhE, eutE]; methylmalonate-semialdehyde dehydrogenase (CoA-acylating) (EC 1.2.1.27) [Homo sapiens ALDH6A1; Mus musculus Aldh6a1; Arabidopsis thaliana ALDH6B2; Bacillus subtilis subsp. subtilis str. 168 iolA]; butanal dehydrogenase (EC 1.2.1.57); propanal dehydrogenase (CoA-propanoylating) (EC 1.2.1.87): propanal + CoA + NAD+ = propanoyl-CoA + NADH + H+
   note: natural substrates
   ids: KEGG R09097; MetaCyc RXN-12736; SABIO-RK 10853; BRENDA BR50602
-  (EC 4.1.99): (3R)-2-(2-carboxyethyl)-3-methyl-6-oxocyclohex-1-ene-1-carboxyl-CoA + H2O = 9-carboxy-6-methyl-3,7-dioxononanoyl-CoA
   note: natural substrates
   ids: MetaCyc RXN-19799
Gene names in square brackets are Swiss-Prot proteins with that EC number.

Pathway: androstenedione degradation I (aerobic) (MetaCyc pathway; reactions matched in BKMS-react)